Reaction: 3 malonyl-CoA + 2 (S)-methylmalonyl-CoA + 10 H(+) + 5 NADPH + O-(S-eicosanoylpantetheine-4'-phosphoryl)-L-serine residue = 5 CO2 + O-(S-C32-carboxyphthiodiolenoneylpantetheine-4'-phosphoryl)-L-serine residue + 5 NADP(+) + 5 CoA + 2 H2O
Mass and charge balanced.

The same reaction in each source database:
- MetaCyc: an arachidoyl-[(phenol)carboxyphthiodiolenone synthase] + 3 malonyl-CoA + 2 (S)-methylmalonyl-CoA + 5 NADPH + 10 H+ => a C32-carboxyphthiodiolenone-[(phenol)carboxyphthiodiolenone synthase] + 5 coenzyme A + 5 CO2 + 2 H2O + 5 NADP+

Names: (phenol)carboxyphthiodiolenone synthase
EC numbers: 2.3.1.292 ((phenol)carboxyphthiodiolenone synthase)
Source identifiers: MetaCyc RXN-17224
MetaNetX MNXR120758
